(S)-allantoin degradation in Burkholderia mallei (strain ATCC 23344)

Class: Nitrogen metabolism

Member: Ureidoglycolate lyase, gene allA (BMA1504), UniProt Q62JH1, EC 4.3.2.3
  (S)-ureidoglycolate = urea + glyoxylate [RHEA:11304]
  Cofactors: Ni(2+)
  Function: Catalyzes the catabolism of the allantoin degradation intermediate (S)-ureidoglycolate, generating urea and glyoxylate. Involved in the utilization of allantoin as nitrogen source.
  Evidence for the pathway: by sequence model

Sub-pathway: (S)-ureidoglycolate from allantoate (aminidohydrolase route)
Step 1 of 1: Probable allantoicase 1, gene alc1 (BMA1505), UniProt Q62JH0, EC 3.5.3.4
  allantoate + H2O = (S)-ureidoglycolate + urea [RHEA:11016]
  Evidence for the pathway: by sequence model
Step 1 of 1: Probable allantoicase 2, gene alc2 (BMA2460), UniProt Q62H14, EC 3.5.3.4
  allantoate + H2O = (S)-ureidoglycolate + urea [RHEA:11016]
  Evidence for the pathway: by sequence model
